Camk2a (MGI:MGI:88256)
GO-CAM causal activity model. Organism: Mus musculus.

Annotated activities:
- Camk2a has glutamate receptor binding; input Grin2b [physical interaction: PMID 16710293]
- Camk2a acts causally upstream of or within calcium ion transport [mutant phenotype: PMID 12660151]
- Camk2a acts causally upstream of or within protein autophosphorylation [mutant phenotype: PMID 12660151]
- Camk2a acts causally upstream of or within positive regulation of calcium ion transport (occurs in mitochondrion; occurs in heart) [mutant phenotype: PMID 23051746]
- Camk2a acts causally upstream of or within response to ischemia (occurs in heart) [mutant phenotype: PMID 23051746]
- Camk2a acts causally upstream of or within regulation of neuronal synaptic plasticity (occurs in hippocampus) [mutant phenotype: PMID 17610578]
- Camk2a acts causally upstream of or within peptidyl-serine phosphorylation (occurs in heart; input Mcu) [mutant phenotype: PMID 23051746]
- Camk2a acts causally upstream of or within dendrite morphogenesis (occurs in hippocampal neuron) [mutant phenotype: PMID 25297099]
- Camk2a acts causally upstream of or within G1/S transition of mitotic cell cycle [mutant phenotype: PMID 12660151]
- Camk2a acts causally upstream of or within regulation of neurotransmitter secretion [mutant phenotype: PMID 12629219]
- Camk2a acts causally upstream of or within positive regulation of cardiac muscle cell apoptotic process [mutant phenotype: PMID 23051746]
- Camk2a acts causally upstream of or within regulation of mitochondrial membrane permeability involved in apoptotic process (occurs in heart) [mutant phenotype: PMID 23051746]
- Camk2a has protein binding; input Abi1; occurs in hippocampal neuron [physical interaction: PMID 25297099]
- Camk2a has protein serine/threonine kinase activity; input Homer3 [direct assay: PMID 18480293]
- Camk2a has protein serine/threonine kinase activity [mutant phenotype: PMID 12660151]
- Camk2a has protein serine/threonine kinase activity; input Mcu; occurs in heart [mutant phenotype: PMID 23051746]
Other statements:
- Camk2a (located in postsynaptic density) [direct assay: PMID 17114649]